One subsystem of Smallbone2013 - Yeast metabolic model with linlog rate law (BioModels BIOMD0000000471), a genome-scale metabolic model of Saccharomyces cerevisiae S288C: 2 reactions.
The model assigns no subsystems; reactions are grouped by the KEGG pathway of their KEGG reaction, so a group may be only a fragment of its pathway.

1. glycerol-3-phosphate/dihydroxyacetone phosphate acyltransferase
   acyl-CoA + glycerol 3-phosphate ⇌ 1-acyl-sn-glycerol 3-phosphate + coenzyme A  (cell)

2. 1-acyl-sn-gylcerol-3-phosphate acyltransferase
   1-acyl-sn-glycerol 3-phosphate + acyl-CoA ⇌ coenzyme A + phosphatidate  (cell)

Subsystem: Glycerolipid metabolism